a type III effector protein (cpd49000) in ModelSEED biochemistry

MetaCyc a-type-III-effector-protein

Formed in:
- H2O [inside] + ATP [inside] + a type III effector protein [inside] => ADP [inside] + Phosphate [inside] + H+ [inside] + a type III effector protein [outside] (rxn59298)